CT transport in Acinetobacter baumannii AYE
Subsystem of Curated model of A. baumannii AYE (BioModels MODEL2406250007), a genome-scale metabolic model of Acinetobacter baumannii AYE. It holds 1 reaction and 2 genes.

1. Cytosine transport in via proton symport
   Cytosine [extracellular space] + H+ [extracellular space] → Cytosine [cytosol] + H+ [cytosol]
   Genes: ABAYE_RS11780 or ABAYE_RS10915

Genes: ABAYE_RS11780, ABAYE_RS10915